dTDP-glucose 4,6-dehydratase 2 (rffG, UniProt P27830)

Organism: Escherichia coli K-12
Cofactors: NAD
EC: 4.2.1.46

Function:
Involved in dTDP-glucose 4,6-dehydratase activity. Catalyzes the dehydration of dTDP-D-glucose to form dTDP-6-deoxy-D-xylo-4-hexulose via a three-step process involving oxidation, dehydration and reduction.

Reactions catalysed:
dTDP-D-glucose => dTDP-4-dehydro-6-deoxy-D-glucose + Water
TDP-Glucose => dTDP-4-dehydro-6-deoxy-D-glucose + Water